Pathway: L-valine biosynthesis
Organism: Vibrio parahaemolyticus serotype O3:K6 (strain RIMD 2210633)

Class: Amino-acid biosynthesis

Sub-pathway: L-valine from pyruvate
Step 2 of 4: Ketol-acid reductoisomerase (NADP(+)), gene ilvC (VP0035), UniProt Q87TN4, EC 1.1.1.86
  (2R)-2,3-dihydroxy-3-methylbutanoate + NADP(+) = (2S)-2-acetolactate + NADPH + H(+) [RHEA:22068]
  (2R,3R)-2,3-dihydroxy-3-methylpentanoate + NADP(+) = (S)-2-ethyl-2-hydroxy-3-oxobutanoate + NADPH + H(+) [RHEA:13493]
  Cofactors: Mg(2+)
  Function: Involved in the biosynthesis of branched-chain amino acids (BCAA). Catalyzes an alkyl-migration followed by a ketol-acid reduction of (S)-2-acetolactate (S2AL) to yield (R)-2,3-dihydroxy-isovalerate. In the isomerase reaction, S2AL is rearranged via a Mg-dependent methyl migration to produce 3-hydroxy-3-methyl-2-ketobutyrate (HMKB). In the reductase reaction, this 2-ketoacid undergoes a metal-dependent reduction by NADPH to yield (R)-2,3-dihydroxy-isovalerate.
  Evidence for the pathway: by sequence model
Step 3 of 4: Dihydroxy-acid dehydratase, gene ilvD (VP3061), UniProt Q87KB6, EC 4.2.1.9
  (2R)-2,3-dihydroxy-3-methylbutanoate => 3-methyl-2-oxobutanoate + H2O [RHEA:24809]
  (2R,3R)-2,3-dihydroxy-3-methylpentanoate => (S)-3-methyl-2-oxopentanoate + H2O [RHEA:27694]
  Cofactors: [2Fe-2S] cluster, Mg(2+)
  Function: Functions in the biosynthesis of branched-chain amino acids. Catalyzes the dehydration of (2R,3R)-2,3-dihydroxy-3-methylpentanoate (2,3-dihydroxy-3-methylvalerate) into 2-oxo-3-methylpentanoate (2-oxo-3-methylvalerate) and of (2R)-2,3-dihydroxy-3-methylbutanoate (2,3-dihydroxyisovalerate) into 2-oxo-3-methylbutanoate (2-oxoisovalerate), the penultimate precursor to L-isoleucine and L-valine, respectively.
  Evidence for the pathway: by sequence model
